Source: MetaCyc pathway diagram

Processes:
1. a methylated methyl donor + H+ + SAH => SAM + a demethylated methyl donor
2. H2O + SAH <=> L-homocysteine + adenosine
   catalysed by: S-adenosylhomocysteine hydrolase (inhibited by L-homocysteine); S-adenosylhomocysteine hydrolase (inhibited by p-hydroxymercuribenzoate, N-ethylmaleimide, adenosine, inosine, L-homocysteine)
3. ATP + H2O + met => phosphate + diphosphate + SAM
   catalysed by: Sam-1; methionine adenosyltransferase (inhibited by SAM, diphosphate); Sam2; Sam1 (needs or is activated by K+, Mg2+, SAM) (inhibited by trifluoromethionine, triphosphate, SAM, diphosphate, (2S,4Z)-2-aminohex-4-enoate, cycloleucine, GTP, (2S)-2-aminohex-4-ynoate); MetK; SAMS2; MetK (needs or is activated by K+, Mg2+) (inhibited by diimidotriphosphate, L-norleucine, diphosphate, SAM, phosphate, 3-(sulfanylcarbamoyl)-L-alanine, UO2+, adenylyl-imidodiphosphate, triphosphate); MetK (needs or is activated by Mg2+, K+); methionine adenosyltransferase [cytoplasm] (needs or is activated by ammonium [cytoplasm], Mg2+ [cytoplasm], Mn2+ [cytoplasm], Co2+ [cytoplasm], K+ [cytoplasm]) (inhibited by CTP [cytoplasm], L-ethionine [cytoplasm], phosphate [cytoplasm], SAM [cytoplasm], cycloleucine [cytoplasm], ADP [cytoplasm], diphosphate [cytoplasm], GTP [cytoplasm], triphosphate [cytoplasm])

The pathway described above is: L-methionine degradation I (to L-homocysteine)

Identifier: METHIONINE-DEG1-PWY
